Ascorbic acid biosynthetic process 2 (Mouse)
Organism: Mus musculus
Type: Gene Ontology causal activity model
Gene products: Akr1b1, Gulo, Rgn, Ugdh, Ugp2, Ugt1a6a

Activities in causal order:
1. UTP-monosaccharide-1-phosphate uridylyltransferase activity, enabled by Ugp2 [PMID 32286295]
   input: beta-D-glucose 1-phosphate [PMID 32286295]
   part of: biosynthetic process (occurs in liver; primary output L-ascorbate)
   provides input for step 2 (Ugdh UDP-glucose 6-dehydrogenase activity)

2. UDP-glucose 6-dehydrogenase activity, enabled by Ugdh [PMID 9737970]
   part of: biosynthetic process (occurs in liver; primary output L-ascorbate)
   provides input for step 3 (Ugt1a6a alpha-glucuronidase activity)

3. alpha-glucuronidase activity, enabled by Ugt1a6a [PMID 10606751]
   part of: biosynthetic process (occurs in liver; primary output L-ascorbate) [PMID 10606751]
   provides input for step 4 (Akr1b1 L-glucuronate reductase activity)

4. L-glucuronate reductase activity, enabled by Akr1b1 [PMID 20410296]
   part of: biosynthetic process (occurs in liver; primary output L-ascorbate) [PMID 20410296]
   provides input for step 5 (Rgn gluconolactonase activity)

5. gluconolactonase activity, enabled by Rgn [PMID 16585534]
   part of: biosynthetic process (occurs in liver; primary output L-ascorbate) [PMID 16585534]
   provides input for step 6 (Gulo L-gulonolactone oxidase activity)

6. L-gulonolactone oxidase activity, enabled by Gulo [PMID 10606751, PMID 20410296]
   output: L-ascorbate [PMID 10606751]
   part of: biosynthetic process (occurs in liver; primary output L-ascorbate) [PMID 10606751]